EC 6.7.1.2: 3-aminoavenalumate diazotase

Class: Ligases (EC 6.-.-.-) > Forming nitrogen-nitrogen bonds (EC 6.7.-.-) > Forming diazo bonds (EC 6.7.1.-)
Reaction catalysed:
- 3-aminoavenalumate + nitrite + ATP = 3-diazoavenalumate + AMP + diphosphate + H2O
Rhea reactions: 3-aminoavenalumate + nitrite + ATP = 3-diazoavenalumate + AMP + diphosphate + H2O (RHEA:78999); (E)-3-aminocoumarate + nitrite + ATP + H(+) = (E)-3-diazocoumarate + AMP + diphosphate + H2O (RHEA:79003); 3-amino-4-hydroxybenzoate + nitrite + ATP + H(+) = 3-diazo-4-hydroxybenzoate + AMP + diphosphate + H2O (RHEA:79007)
Comments:
- The enzyme, characterized from the bacterium Streptomyces sp. RI-77, participates in the biosynthesis of avenalumate, a phenolic acid originally described from oat (Avena sativa).
- It can also act on 3-aminocoumarate and 3-amino-4-hydroxybenzoate with lower activity.
Cofactors recorded on its proteins: Mg(2+) (1)

Swiss-Prot proteins (1 in 1 organisms):
- Streptomyces sp: avaA6 (P0DXD8)
